A) Schematic showing how COVID-19 triggers hyper-activation of the immune-response, generating a cytokine storm
Leukotrienes, a potential target for Covid-19. Francesca Citron, et al. Prostaglandins Leukot Essent Fatty Acids. 2020 Oct;161:102174-102174. PMC7495247, F1

A) Schematic showing how COVID-19 triggers hyper-activation of the immune-response, generating a cytokine storm. LTs acting in an autocrine and/or paracrine manner could positively regulate and amplify the release and action of inflammatory cytokines, which results in a positive feedback loop that further induces LT synthesis and the inflammatory process. B) Arachidonic acid metabolism, drugs and key molecular targets. The schematic highlights how the use of NSAIDs can shift arachidonic acid metabolism towards the 5-LOX and LT biosynthetic pathway. C) Schematic showing the shift of arachidonic acid metabolism towards 5-LOX activity after administration of NSAIDs.

Candidate Homo sapiens genes, from OCR of the figure and alias matching: MT-CO2, MT-CO1, C2, LTB
